Histidine biosynthesis

Source: MetaCrop pathway diagram (crop plants)
Compartment: plastid

Processes:
1. ATP + PRPP => PP + 5-phosphoribosyl-ATP
   catalysed by: ATP phosphoribosyltransferase (EC 2.4.2.17)
2. 5-phosphoribosyl-ATP => PP + 5-phosphoribosyl-AMP
   catalysed by: phosphoribosyl-ATP diphosphatase (EC 3.6.1.31)
3. 5-phosphoribosyl-AMP => phosphoribosyl-formimino-AICAR-phosphate
   catalysed by: phosphoribosyl-AMP cyclohydrolase (EC 3.5.4.19)
4. phosphoribosyl-formimino-AICAR-phosphate => phosphoribulosyl-formimino-AICAR-phosphate
   catalysed by: 1-(5-phosphoribosyl)-5-[(5-phosphoribosylamino)methylideneamino]imidazole-4-carboxamide isomerase (EC 5.3.1.16)
5. phosphoribulosyl-formimino-AICAR-phosphate + L-glutamine => L-glutamate + D-erythro-imidazole-glycerol 3-phosphate + AICAR
   catalysed by: 2.4.2.-
6. D-erythro-imidazole-glycerol 3-phosphate => imidazole-acetol phosphate
   catalysed by: imidazoleglycerol-phosphate dehydratase (EC 4.2.1.19)
7. L-glutamate + imidazole-acetol phosphate => 2-oxoglutarate + L-histidinol phosphate
   catalysed by: histidinol-phosphate transaminase (EC 2.6.1.9)
8. L-histidinol phosphate => P + L-histidinol
   catalysed by: histidinol-phosphatase (EC 3.1.3.15)
9. 2 NAD+ + L-histidinol => 2 NADH + L-histidine
   catalysed by: histidinol dehydrogenase (EC 1.1.1.23)
